Splicing Modulators Are Involved in Human Polyglutamine Diversification via Protein Complexes Shuttling between Nucleus and Cytoplasm
Splicing Modulators Are Involved in Human Polyglutamine Diversification via Protein Complexes Shuttling between Nucleus and Cytoplasm. Makoto K. Shimada, et al. Int J Mol Sci. 2023 Jun;24(11). PMC10253306, F3

Possible pathways by which HTT polyQ length variation generates variation of neurite outgrowth

Automatic matches of the figure's words to Homo sapiens gene names (unchecked): VCP, GRB2, HAP1, HDAC6, CDC42, RHO
